AMP biosynthesis via de novo pathway in Brucella suis (strain ATCC 23445 / NCTC 10510)

Class: Purine metabolism

Sub-pathway: AMP from IMP
Step 1 of 2: Adenylosuccinate synthetase, gene purA (BSUIS_B1158), UniProt A9WWG0, EC 6.3.4.4
  IMP + L-aspartate + GTP = N(6)-(1,2-dicarboxyethyl)-AMP + GDP + phosphate + 2 H(+) [RHEA:15753]
  Cofactors: Mg(2+)
  Location: Cytoplasm
  Function: Plays an important role in the de novo pathway of purine nucleotide biosynthesis. Catalyzes the first committed step in the biosynthesis of AMP from IMP.
  Evidence for the pathway: by sequence model
